FOXC2: innate immunity interactions
Curated in InnateDB. Organism: Homo sapiens.

MET interacts with FOXC2 (physical association; MET dna). chromatin immunoprecipitation assay, epithelial cell, colorectal cancer cell line, PMID 25381815